Pathway figure: Primary biosynthetic pathways of PE in mammalian cells
Paper: Implications of mitochondrial phosphatidylethanolamine in neuronal health and neurodegeneration. Yantao Zuo, et al. Neural Regen Res. 2026 Jun;21(6). PMC13211816, F1

Caption: Primary biosynthetic pathways of PE in mammalian cells.The primary routes of PE synthesis include the PSD pathway in mitochondria and the CDP-ethanolamine (Kennedy) pathway in the ER. In mitochondria, PS is decarboxylated to PE by PSD, an enzyme restricted to the inner mitochondrial membrane. PE is also synthesized in the ER through ETNK-mediated phosphorylation of ethanolamine to P-Etn which is converted to CDP-Etn by PCYT2. PE is finally produced via combining CDP-ethanolamine with diacylglycerol by the ER integral membrane protein EPT. Created with BioRender.com. CDP-Etn: CDP-ethanolamine; EPT: CDP-ethanolamine:1,2-diacylglycerol ethanolaminephosphotransferase; ER: endoplasmic reticulum; ETNK: ethanolamine kinase; PCYT2: CTP:phosphoethanolamine cytidylyltransferase; PE: phosphatidylethanolamine; P-Etn: phosphoethanolamine; PS: phosphatidylserine; PSD: phosphatidylserine decarboxylase
